# hex-1, Protein HEX-1 (Caenorhabditis elegans)

Lipid-related gene in the LIPID MAPS Proteome Database (LMP008031). Gene ID 180533. UniProt Q22492.

Synonyms: CELE_T14F9.3
Alternate names: Protein HEX-1
EC Number: 3.2.1.52
Biophysicochemical Properties: Kinetic parameters: KM=1.1 mM for p-nitrophenyl-beta-N-acetylglucosaminide {ECO:0000269 PubMed:17636254}; pH dependence: Optimum pH is 5.5. {ECO:0000269 PubMed:17636254};
Catalytic Activity: Hydrolysis of terminal non-reducing N-acetyl- D-hexosamine residues in N-acetyl-beta-D-hexosaminides. {ECO:0000269 PubMed:17636254}.
Disruption Phenotype: Worms show reduced degradation of p- nitrophenyl-beta-N-acetylglucosaminide and no chitotriosidase activity. {ECO:0000269 PubMed:17636254}.
Function: Responsible for the degradation of GM2 gangliosides, and a variety of other molecules containing terminal N-acetyl hexosamines. Degrades chitotriose. {ECO:0000269 PubMed:17636254}.
Similarity: Belongs to the glycosyl hydrolase 20 family. {ECO:0000305}.
Subcellular Location: Lysosome {ECO:0000305}.
Tissue Specificity: Expressed in coelomocytes and neurons of the pharyngeal region and nerve cord. {ECO:0000269 PubMed:17636254}.
KEGG pathways: Amino sugar and nucleotide sugar metabolism; Lysosome
Reactome pathways: CS/DS degradation; Glycosphingolipid metabolism
GO function: beta-N-acetylhexosaminidase activity (IDA); hexosaminidase activity (IDA)
GO process: carbohydrate metabolic process (IDA)
GO component: lysosome (IEA)
Domains: Beta-hexosaminidase, eukaryotic type, N-terminal; Beta_hexosaminidase_sua/sub; Chitobiase/beta-hexosaminidase domain 2-like; Glycoside hydrolase family 20, catalytic core; Glycoside hydrolase superfamily; Glycoside hydrolase, catalytic domain